Organism: Homo sapiens
Assembly: Heterohexamer

Components:
IL11 (Interleukin-11, UniProt P20809), 2 copies
IL6ST (Interleukin-6 receptor subunit beta, UniProt P40189), 2 copies
IL11RA processed chain (Interleukin-11 receptor subunit alpha, UniProt Q14626-PRO_0000010913), 2 copies

Evidence: biological system reconstruction evidence based on inference from background scientific knowledge used in manual assertion (ECO:0005547)
References: PMID 37985757, PMID 34689057, PMID 33262481, PMID 26876177

Complex: Interleukin 11-mIL11RA-IL-6ST receptor-ligand complex
Complex Portal accession: CPX-9781

Cytokine-receptor complex. IL11 binds to a membrane-bound form of its specific receptor component, mIL11RA and recruits the ubiquitously expressed IL6ST to activate signalling via IL6ST's Tyr-759 initiating either the apoptotic MAPK (ERK) pathway, or to a lesser extent, the pro-survival STAT3 pathway. IL11 is produced by fibroblasts and epithelial cells in addition to various immune cell types. It is classically-associated with a regenerative role in megakaryocytopoiesis but has also been critically implicated in the tumourigenesis of gastrointestinal and epithelial cancers. IL11 is thought to be a contributor in driving the pathogenesis of autoimmune inflammatory diseases such as rheumatoid arthiritis and multiple sclerosis as well as chronic inflammatory conditions such as asthma.

Properties: The hexameric signalling complex is formed in three steps, where IL11-IL11RA forms a binary complex that binds the first IL6ST molecule, resulting in a trimeric intermediate, after which, two trimers associate to complete complex formation. Initial complex formation between IL11:IL11RA is mediated through IL11's site-I, after which IL11 engages two molecules of IL6ST via site-II and site-III. IL6ST's membrane distal region, domains D1-D3 are involved in cytokine binding, while the membrane proximal regions, D4-D6 are responsible for correctly positioning the transmembrane and intracellular domains of the two IL6STs to orientate intracellularly bound JAKs for signalling.

Gene Ontology: B cell differentiation (GO:0030183); positive regulation of MAPK cascade (GO:0043410); interleukin-11-mediated signaling pathway (GO:0038154); interleukin-11 receptor activity (GO:0004921); megakaryocyte differentiation (GO:0030219); receptor complex (GO:0043235)